Pathway figure: Recruitment of BMP signals in fate choice decisions
Paper: BMPs signal alternately through a SMAD or FRAP–STAT pathway to regulate fate choice in CNS stem cells. Prithi Rajan, et al. J Cell Biol. 2003 Jun 9;161(5):911-921. PMC2172962, F8
Candidate Homo sapiens genes, from OCR of the figure and alias matching: BMP1, BMP2, BMP3, BMP4, BMP5, BMP6, BMP7, BMP8A, BMP8B, BMP10, BMP15, GDF1, GDF2, GDF3, GDF5, GDF6, GDF7, SMAD1, SMAD4, SMAD5, SMAD6, SMAD7, SMAD9, SMAD2, SMAD3, JAK1, JAK2, JAK3, TYK2, SOAT1, STAT1, STAT2, STAT3, STAT4, STAT6, STAT5A, STAT5B, FKBP1A, FKBP1AP1, FKBP1AP2, FKBP1AP3, FKBP1AP4, MTOR

Caption: Model for recruitment of BMP signals in fate choice decisions. BMP4 causes the activation of at least two signaling pathways in neural stem cells. Upon ligand–receptor binding, the BMPR receptor complex releases FKBP12 and activates SMAD proteins, resulting in smooth muscle differentiation. The released FKBP12 may bind with rapamycin to inhibit FRAP or may act in some modified form to activate FRAP. FRAP then catalyzes serine phosphorylation (S*) of STAT to augment its prior activation by tyrosine phosphorylation (Y*) by another signal. High cell density (described in text) acts to promote basal STAT activation and DNA binding by an unknown signaling mechanism. This enhanced activation of STAT (Y*S*) causes efficient glial differentiation. Levels of activated STAT proteins in the cell dictate whether the STAT or SMAD signal acquires precedence in the fate choice between smooth muscle and glia.
